An enzyme

The enzyme described above: Deleted entry
EC 2.7.7.20
Class: Transferases > Transferring phosphorus-containing groups > Nucleotidyltransferases

Comment
- Deleted entry: sRNA nucleotidyl transferase. This entry was identical with EC 2.7.7.25, tRNA adenylyltransferase

History
- EC 2.7.7.20 created 1965, deleted 1972
